SPHK1
Organism: Homo sapiens

Complexes listed under this subunit:
1. SPHK1 x3 [PDB; PDB:4v24, PDB:4l02, PDB:3vzb, PDB:3vzc, PDB:3vzd]